2-Dehydro-3-deoxy-D-fuconate (cpd03674) in ModelSEED biochemistry

formula C6H9O5, charge -1, mass 161.0; SMILES C[C@@H](O)[C@H](O)CC(=O)C(=O)[O-]; InChIKey FRIWJYNKZPJVRL-QWWZWVQMSA-M

Synonyms: 2-dehydro-3-deoxy-D-fuconate anion; 2-dehydro-3-deoxy-D-fuconate(1-); 3,6-dideoxy-D-threo-hex-2-ulosonate

KEGG C06159; MetaCyc 2-DEHYDRO-3-DEOXY-D-FUCONATE; ChEBI 58378

Formed in:
- D-Fuconate => H2O + 2-Dehydro-3-deoxy-D-fuconate (rxn02608, EC 4.2.1.67)
- L-Fuconate => H2O + 2-Dehydro-3-deoxy-D-fuconate (rxn19369, EC 4.2.1.67)
Consumed in:
- 2-Dehydro-3-deoxy-D-fuconate <=> Pyruvate + D-Lactaldehyde (rxn02210, EC 4.1.2.18)